Dichloromethane degradation in Methylophilus leisingeri (strain DSM 6813 / VKM B-2013 / DM11)

Class: Xenobiotic degradation

Member: Dichloromethane dehalogenase, gene dcmA, UniProt P43387, EC 4.5.1.3
  dichloromethane + H2O = formaldehyde + 2 chloride + 2 H(+) [RHEA:15397]
  Location: Cytoplasm
